Multifactorial molecular mechanisms of Minoxidil in the nail apparatus
Minoxidil Beyond Hair: A Comprehensive Review of Its Effects on Nail Growth. Víctor Pinos-León, et al. J Clin Med. 2026 Mar;15(5). PMC12986142, F2

Multifactorial molecular mechanisms of Minoxidil in the nail apparatus. The diagram illustrates the synergistic pathways through which minoxidil promotes nail growth. (A) Activation of ATP-sensitive potassium (KATP) channels in vascular smooth muscle induces hyperpolarization and arteriolar vasodilation. (B) This hemodynamic optimization enhances oxygen and nutrient supply to the nail matrix, reducing local microinflammation. (C) At the molecular level, the drug upregulates vascular endothelial growth factor (VEGF) mRNA expression, fostering an angiogenic environment. (D) Simultaneously, direct mitotic stimulation of matrix cells occurs via the upregulation of key proliferative genes such as CYR61 and DUSP1, a mechanism independent of blood flow. (E) Enzymatic modulation via cyclooxygenase-1 (COX-1) increases Prostaglandin E2 (PGE2) synthesis, favoring keratinocyte proliferation. (F) Activation of the canonical Wnt/β-catenin pathway promotes nuclear accumulation of β-catenin, activating target genes related to tissue regeneration. (G) The convergence of these pathways results in delayed cellular senescence and an extension of the anagen phase, leading to accelerated and sustained nail growth

Automatic matches of the figure's words to Homo sapiens gene names (unchecked): CTNNB1, DUSP1, MT-CO1
